Category: Epsilon cells
Organism: Homo sapiens
Source: PanglaoDB, cell type

Members (46):
ACSL1, ADAMTS6, AFF3, ANXA13, APOH, ARX, ASGR1, BHMT, BMP4, CALCR, CD109, COL12A1, COL22A1, CORIN, COX6A2, ELOVL2, EYA4, FAM124A, FAXDC2, FRZB, GHRL, GHRLOS, GRAMD2A, HMGCS2, HRH2, ITGA4, KRT8, MYO1A, NKX2-2, NPY1R, OLFML3, OPRK1, PCSK6, PHGR1, PTGER4, Q99N10, S100A6, SLC6A16, SLC7A9, SPINK1, SPTSSB, THSD4, TM4SF5, VSTM2L, VTN, XYLB